Reaction: tetrahydroalstonine (MNXM13004) + NADP(+) (MNXM5) = 2 H(+) (MNXM1) + cathenamine (MNXM5660) + NADPH (MNXM738702)
Mass and charge balanced.
Compounds:
- tetrahydroalstonine (MNXM13004; chebi:142526), C21H25N2O3, charge 1, SMILES COC(=O)C1=CO[C@@H](C)[C@@H]2C[NH+]3CCC4=C(NC5=CC=CC=C54)[C@@H]3C[C@H]12
- NADP(+) (MNXM5; chebi:58349), C21H25N7O17P3, charge -3, SMILES NC(=O)C1=CC=C[N+]([C@@H]2O[C@H](COP(=O)([O-])OP(=O)([O-])OC[C@H]3O[C@@H](N4C=NC5=C4N=CN=C5N)[C@H](OP(=O)([O-])[O-])[C@@H]3O)[C@@H](O)[C@H]2O)=C1
- H(+) (MNXM1; mnx:PROTON), H, charge 1, SMILES [H+]
- cathenamine (MNXM5660; chebi:3472), C21H22N2O3, charge 0, SMILES COC(=O)C1=CO[C@@H](C)C2=CN3CCC4=C(NC5=CC=CC=C54)[C@@H]3C[C@H]12
- NADPH (MNXM738702; chebi:57783), C21H26N7O17P3, charge -4, SMILES NC(=O)C1=CN([C@@H]2O[C@H](COP(=O)([O-])OP(=O)([O-])OC[C@H]3O[C@@H](N4C=NC5=C4N=CN=C5N)[C@H](OP(=O)([O-])[O-])[C@@H]3O)[C@@H](O)[C@H]2O)C=CC1

The same reaction in each source database:
- KEGG: Cathenamine + NADPH + H+ <=> Tetrahydroalstonine + NADP+
- ModelSEED: NADPH + 2 H+ + Cathenamine = NADP + Tetrahydroalstonine

Names: R05848

Source identifiers: KEGG R05848, ModelSEED rxn04080
MetaNetX MNXR109884
